Regulon: NrdR regulon
Organism: Lactobacillus casei ATCC 334
Source: RegPrecise 3
Regulator type: Transcription factor
Regulation mode: repressor
Size: 11 genes in 5 operons
Method: comparative genomics reconstruction; positions are relative to the first gene's start codon
Biological process: Deoxyribonucleotide biosynthesis
Effector: Deoxyribonucleotides
Regulator family: NrdR
Regulator locus tag: LSEI_1706
Regulog: NrdR - Lactobacillaceae

Regulated operons:
- nrdD. Sites: ACACACTATATAGTGT at -133 (score 5); ACACTATATAGTGTAT at -131 (score 5.5). Genes: nrdD (LSEI_0131): Ribonucleotide reductase of class III (anaerobic), large subunit (EC 1.17.4.2).
- nrdG. Site: ATACTACATCTTGGGG at -113 (score 4.3). Genes: nrdG (LSEI_1742): Ribonucleotide reductase of class III (anaerobic), activating protein (EC 1.97.1.4).
- nrdJ-cbrX-cbrT-pduO. Site: ATACCATATCTTGTAT at -31 (score 5.3). Genes: nrdJ (LSEI_2287): Ribonucleotide reductase of class II (coenzyme B12-dependent) (EC 1.17.4.1); cbrX (LSEI_2286): Additional lipoprotein component of predicted cobalamin ECF transporter; cbrT (LSEI_2285): Substrate-specific component CbrT of predicted cobalamin ECF transporter; pduO (LSEI_2284): Cob(I)alamin adenosyltransferase PduO (EC 2.5.1.17).
- nrdH-nrdE-nrdF. Site: CCCCAAGATATGGTAT at -85 (score 4.6). Genes: nrdH (LSEI_1467): Glutaredoxin-like protein NrdH; nrdE (LSEI_1468): Ribonucleotide reductase of class Ib (aerobic), alpha subunit (EC 1.17.4.1); nrdF (LSEI_1469): Ribonucleotide reductase of class Ib (aerobic), beta subunit (EC 1.17.4.1).
- pnuN-dgk2. Sites: CACCAATATATTGTAT at -107 (score 4.9); CCAATATATTGTATAT at -105 (score 3.6). Genes: pnuN (LSEI_1204): NrdR-regulated deoxyribonucleotide transporter, PnuC-like; dgk2 (LSEI_1205): Deoxyadenosine kinase (EC 2.7.1.76) / Deoxyguanosine kinase (EC 2.7.1.113).
